Acetyl-CoA biosynthesis in Corynebacterium diphtheriae (strain ATCC 700971 / NCTC 13129 / Biotype gravis)

Class: Metabolic intermediate biosynthesis

Sub-pathway: acetyl-CoA from acetate
Step 1 of 2: Acetate kinase, gene ackA (DIP2054), UniProt Q6NF47, EC 2.7.2.1
  acetate + ATP = acetyl phosphate + ADP [RHEA:11352]
  Cofactors: Mg(2+), Mn(2+)
  Location: Cytoplasm
  Function: Catalyzes the formation of acetyl phosphate from acetate and ATP. Can also catalyze the reverse reaction.
  Evidence for the pathway: by sequence model
